chromium nicotinic acid complex
Rattus norvegicus, Comparative Toxicogenomics Database, MeSH C102874

Interactions in context:
- chromium nicotinic acid complex inhibits the reaction [Streptozocin results in increased secretion of TNF protein] (PMID 17854708)
